PTPRK: pathway-derived functional interactions
Reactome functional interaction network. Organism: Homo sapiens.

PTPRK inhibits (-) [inhibition] AREG, BTC, CBL, EGF, EGFR, EPGN, EREG, GRB2, HBEGF, RPS27A, TGFA, UBA52, UBB, UBC.